A drug

Properties
Formula: C145H240N44O48S2
Exact mass: 3429.7133
Mol weight: 3431.86

Efficacy
Antiresorptive, Regulator (calcium)

Diseases
Paget's disease of bone
Postmenopausal osteoporosis

Targets
CALCR

Pathways of the targets
Neuroactive ligand-receptor interaction (hsa04080)
Osteoclast differentiation (hsa04380)

Class
Musculo-skeletal system agent
DG03232  Osteoporosis agent

This drug is Calcitonin salmon (JP19/USP/INN).
KEGG drug D00249
Also called: Salmon calcitonin; Calcimar (TN); Fortical (TN); Miacalcin (TN)

Classification
Anatomical Therapeutic Chemical (ATC) classification > H SYSTEMIC HORMONAL PREPARATIONS, EXCL. SEX HORMONES AND INSULINS > H05 CALCIUM HOMEOSTASIS > H05B ANTI-PARATHYROID AGENTS > H05BA Calcitonin preparations > H05BA01 Calcitonin (salmon synthetic)
USP drug classification > Metabolic Bone Disease Agents > Calcium Regulating Hormones > Salmon Calcitonin
Drug groups > Musculo-skeletal system agent > DG03232  Osteoporosis agent
Drug classes > Musculo-skeletal system agent > DG03232  Osteoporosis agent
Target-based classification of drugs > G Protein-coupled receptors > Secretin receptor family > Calcitonin > CALCR
Drugs listed in the Japanese Pharmacopoeia > Chemicals

Comment
ATC code: H05BA01
Product: D00249<US>

Cross-references
CAS: 47931-85-1
PubChem: 7847315
ChEBI: 3306
NIKKAJI: J407.295B
